A biochemical reaction

Equation
(2S)-[(R)-Hydroxy(phenyl)methyl]succinyl-CoA + NAD+ <=> (S)-2-Benzoylsuccinyl-CoA + NADH + H+

Compounds
  NAD+ (C00003, C21H28N7O14P2)
  NADH (C00004, C21H29N7O14P2)
  H+ (C00080, H)
  (2S)-[(R)-Hydroxy(phenyl)methyl]succinyl-CoA (C09819, C32H46N7O20P3S)
  (S)-2-Benzoylsuccinyl-CoA (C09820, C32H44N7O20P3S)

Substrate-product pairs
  NAD+ / NADH (RC00001)
  (2S)-[(R)-Hydroxy(phenyl)methyl]succinyl-CoA / (S)-2-Benzoylsuccinyl-CoA (RC01681)

Pathways
  Toluene degradation (map00623)
  Metabolic pathways (map01100)
  Microbial metabolism in diverse environments (map01120)
  Degradation of aromatic compounds (map01220)

Modules
  Toluene degradation, anaerobic, toluene => benzoyl-CoA (M00418)

The reaction described above: (2S)-[(R)-hydroxy(phenyl)methyl]succinyl-CoA:NAD+ oxidoreductase
KEGG reaction R05575

Enzymes
  (2S)-[(R)-hydroxy(phenyl)methyl]succinyl-CoA dehydrogenase (EC 1.1.1.429)

Orthologs
  (2S)-[(R)-hydroxy(phenyl)methyl]-succinyl-CoA dehydrogenase BbsC subunit (bbsC, K07547)
  (2S)-[(R)-hydroxy(phenyl)methyl]-succinyl-CoA dehydrogenase BbsD subunit (bbsD, K07548)

Comment
  BbsC,BbsD

Cross-references
  RHEA: 70234
